Automatic matches of the figure's words to Mus musculus gene names (unchecked): oh, Men1, Meng

Caption: In this scheme the product of MenA is depicted as the quinone rather than the quinol. This is consistent with the majority of the MK literature (), which indicates that the oxidation from quinol to quinone is spontaneous, but differs from UQ synthesis. The arrows indicate C2 and C3 of MK-9(II−H2). Abbreviations used: DHNA, 1,4-dihydroxy-2-naphthoate; DHNA-CoA, 1,4-dihydroxy-2-naphthoyl-CoA; OSB, o-succinylbenzoate; OSB-CoA, o-succinylbenzoyl-CoA ; SEPHCHC, 2-succinyl-5-enolpyruvyl-6-hydroxy-3-cyclohexadiene-1-carboxylate; SHCHC, 2-succinyl-6-hydroxy-2,4-cyclohexadiene-1-carboxylate.
Paper: Drug Discovery & Development: State-of-the-Art and Future Directions” on the topic of “Targets”. Gregory M. Cook, et al. Microbiol Spectr. ;5(3):10.1128/microbiolspec.TBTB2-0014-2016. PMC5480969, F5
Pathway figure: Drug Discovery & Development: State-of-the-Art and Future Directions” on the topic of “Targets”
